# tongue
Organism: Homo sapiens
Source: TFcensus, tissue

Members (8):
1. FOSL2, HES1, KLF5, NFIC, PITX1, TP63, YBX3, ZNF43